Reaction: NADH (MNXM10) [side 1] + 2 Na(+) (MNXM27) [side 1] + a ubiquinone (MNXM731778) [side 1] = 2 Na(+) (MNXM27) [side 2] + a ubiquinol (MNXM732273) [side 1] + NAD(+) (MNXM8) [side 1]
Not balanced or not checked. Transport between compartments.
Compounds:
- NADH (MNXM10; chebi:57945), C21H27N7O14P2, charge -2, SMILES NC(=O)C1=CN([C@@H]2O[C@H](COP(=O)([O-])OP(=O)([O-])OC[C@H]3O[C@@H](N4C=NC5=C4N=CN=C5N)[C@H](O)[C@@H]3O)[C@@H](O)[C@H]2O)C=CC1
- Na(+) (MNXM27; chebi:29101), Na, charge 1, SMILES [Na+]
- a ubiquinone (MNXM731778; metacycM:Ubiquinones), C14H17O4*, charge 0, SMILES [*]C/C(C)=C/CC1=C(C)C(=O)C(OC)=C(OC)C1=O
- a ubiquinol (MNXM732273; metacycM:Ubiquinols), C14H19O4*, charge 0, SMILES [*]C/C(C)=C/CC1=C(C)C(O)=C(OC)C(OC)=C1O
- NAD(+) (MNXM8; chebi:57540), C21H26N7O14P2, charge -1, SMILES NC(=O)C1=CC=C[N+]([C@@H]2O[C@H](COP(=O)([O-])OP(=O)([O-])OC[C@H]3O[C@@H](N4C=NC5=C4N=CN=C5N)[C@H](O)[C@@H]3O)[C@@H](O)[C@H]2O)=C1

The same reaction in each source database:
- MetaCyc: 2 Na+ [inside] + a ubiquinone [inside] + NADH [inside] + H+ [inside] => 2 Na+ [outside] + a ubiquinol [inside] + NAD+ [inside]

Names: NADH:ubiquinone reductase (Na(+)-transporting)
EC numbers: 7.2.1.1 (NADH:ubiquinone reductase (Na(+)-transporting))
Source identifiers: MetaCyc TRANS-RXN-214
MetaNetX MNXR197234
